S-adenosyl-L-methionine biosynthesis in Treponema pallidum subsp. pallidum (strain SS14)

Class: Amino-acid biosynthesis

Sub-pathway: S-adenosyl-L-methionine from L-methionine
Step 1 of 1: S-adenosylmethionine synthase, gene metK (TPASS_0794), UniProt B2S433, EC 2.5.1.6
  L-methionine + ATP + H2O = S-adenosyl-L-methionine + phosphate + diphosphate [RHEA:21080]
  Cofactors: Mg(2+), K(+)
  Location: Cytoplasm
  Function: Catalyzes the formation of S-adenosylmethionine (AdoMet) from methionine and ATP. The overall synthetic reaction is composed of two sequential steps, AdoMet formation and the subsequent tripolyphosphate hydrolysis which occurs prior to release of AdoMet from the enzyme.
  Evidence for the pathway: by sequence model
